Cell cycle map: E2F1 module
Atlas of Cancer Signalling Network. Organism: Homo sapiens.

E2F1 module The E2F1 module includes the E2F activator family of transcription E2F1, E2F2 and E2F3a as theyshare a lot of functional similarities. Dimerization between E2F1 and DP1 is stable and stimulates nuclear localization of DP1 (PMID:8832394). E2F1/DP1 is acetylated which stabilizes E2F1 protein even more (PMID:15126619). The acetylated complex is able to bind to PCAF to form an active trimer and the complex can bind to DNA on the promoter sites of its target genes. The transcriptional activity of E2F1 is increased at the G1/S transition. During G2, E2F1/DP1 is phophorylated by CycA2/CDK2, leading to dissociation followed by deacetylation and phosphorylation during S-phase for degradation. Upon DNA damage, the complex PCAF/E2F1/DP1 can be phosphorylated and stabilized either by CHEK1 and CHEK2, or by ATM and ATR (PMID:15838517; PMID:15140942), preventing E2F1 ubiquitination (PMID:15494392). E2F1 mediates the transcription of many genes involved in apoptosis. However, E2F1 transcriptional activity can also be inhibited when bound to the topoisomerase TopBP1 in order to give time to the cell to repair the damage (PMID:12697828).

Steps:
1. pRB [nucleus] + E2F1/DP1 (DP1:E2F1) [nucleus] => pRB*/E2F1/DP1 (pRB:DP1:E2F1) [nucleus] (association)
2. E2F1 {phosphorylated, acetylated at Lys} [nucleus] => E2F1 {phosphorylated} [nucleus] (catalysed by HDAC1 [nucleus]; E2F1 deacetylated by pRB/HDAC Deacetylation by HDAC1; PMID 15126619, 10753885)
3. E2F1/DP1 (E2F1 {acetylated at Lys}:DP1) [nucleus] => E2F1/DP1 (DP1:E2F1) [nucleus] (catalysed by HDAC1 [nucleus]; PMID 10753885)
4. E2F1 {phosphorylated} [nucleus] => E2F1 [nucleus]
5. DP1 [Cytosol] => DP1 [nucleus] (transport; catalysed by E2F1 [nucleus]; PMID 8832394)
6. E2F1 [nucleus] + DP1 [nucleus] => E2F1/DP1 (DP1:E2F1) [nucleus] (association)
7. E2F1 [nucleus] + p14ARF [nucleus] => E2F1/p14ARF (E2F1:p14ARF) [nucleus] (association; E2F1 sequestrated by ARF in the nucleolus.; PMID 16135794, 12446760)
8. E2F1 [nucleus] => (degraded) (catalysed by p14ARF [nucleus]; p14ARF induce the degradation of E2F1, E2F2 and E2F3 via the proteasome; PMID 11274364)
9. E2F1 [nucleus] => E2F1 {phosphorylated at Ser403} [nucleus] (catalysed by TFIIH [nucleus]; Phosphorylation at the Ser-403 in S phase by the TFIIH kinase targets E2F1 for its rapid ubiquitination and degradation through the ubiquitin-proteasome pathway. Phosphorylation at Ser-403 and Thr-433 by the basal TF TFHII triggers E2F1 degradation.; PMID 15123636, 16213134)
10. E2F1/DP1 (DP1:E2F1) [nucleus] => E2F1/DP1 (E2F1 {acetylated at Lys}:DP1) [nucleus] (catalysed by EP300 [nucleus], CREBBP [nucleus], PCAF [nucleus]; Acetylation of E2F1 (or activators E2Fs) on 3 lysine residues by PCAF increases its DNA-binding activity, stabilizes the protein and stimulates its transactivation potentiel. Stabilisation of E2F1 by acetylation of Lys-117, Lys-120 and Lys-125 by PCAF and, to a lesser extent, p300 acetyltransferases. Acetylated lysines on E2F1 are conserved and acetylated on E2F2 and E2F3. Acetylation by p300/CBP.; PMID 15126619, 15123636, 10753885)
11. PCAF [nucleus] + E2F1/DP1 (E2F1 {acetylated at Lys}:DP1) [nucleus] => E2F1/DP1*/PCAF (DP1:PCAF:E2F1 {acetylated at Lys}) [nucleus] (association)
12. E2F1/DP1*/PCAF (DP1:PCAF:E2F1 {acetylated at Lys}) [nucleus] => E2F1/DP1*/PCAF (DP1 {phosphorylated}:PCAF:E2F1 {phosphorylated, acetylated at Lys}) [nucleus] (catalysed by CDK2 {phosphorylated at Thr160}:cyclin A2 [nucleus]; Phosphorylation of E2F1 leads to the end of transcription stimulation. Phosphorylation of DP-1 induce the diminution of the binding of E2F to the DNA (leading to the end of its activation). Phosphorylation of both DP-1 and E2F1 Phosphorylation of E2F-1, 2, 3a and 3b by cyclin A/CDK2 induce E2F degradation. Phosphorylation of E2F1 on Ser-375 increases its binding affinity for pRb.; PMID 15840440, 15133492, 9556498, 15123636, 16135794, 11980909, 16213134)
13. E2F1/DP1*/PCAF (DP1:PCAF:E2F1 {acetylated at Lys}) [nucleus] => PCAF [nucleus] + E2F1/DP1 (E2F1 {acetylated at Lys, phosphorylated at Ser364}:DP1) [nucleus] (dissociation; catalysed by CHEK2 {phosphorylated at Thr68} [nucleus], CHEK2 [nucleus]; Protein stabilized by phosphorylation.; PMID 15838517, 15140942)
14. E2F1/DP1*/PCAF (DP1:PCAF:E2F1 {acetylated at Lys}) [nucleus] => E2F1/DP1 (DP1:E2F1 {acetylated at Lys, phosphorylated at Ser31}) [nucleus] + PCAF [nucleus] (dissociation; catalysed by ATM {phosphorylated at Ser 1981} [nucleus], ATR [nucleus]; Upon DNA damage, E2F is stabilized by ATM phosphorylation. 14-3-3 tau mediates E2F1 stabilization. 14-3-3 tau interacts with ATM-phosphorylated E2F1 during DNA damage and inhibits E2F1 ubiquitination. 14-3-3 tau is also required for expression and induction of E2F1 apoptotic targets, such as p73, Apaf-1, and caspases, during DNA damage.; PMID 15838517, 15140942, 15494392)
15. E2F1/DP1*/PCAF (DP1 {phosphorylated}:PCAF:E2F1 {phosphorylated, acetylated at Lys}) [nucleus] => PCAF [nucleus] + E2F1 {phosphorylated, acetylated at Lys} [nucleus] + DP1 {phosphorylated} [nucleus] (dissociation; PMID 15840440, 15133492)
16. DP1 {phosphorylated} [nucleus] => DP1 [nucleus]
17. TOPBP1 [nucleus] + E2F1/DP1 (DP1:E2F1 {acetylated at Lys, phosphorylated at Ser31}) [nucleus] => TOPBP1:E2F1 {acetylated at Lys, phosphorylated at Ser31}:DP1 [nucleus] (association; Upon DNA damage and ATM phosphorylation, the transcriptional activity, the apoptotic and the S phase-inducing activites of E2F1 are inhibited by binding to TopBP1 (inhibition RB-independant). Induce damage repair.; PMID 15838517, 12697828)
18. E2F1 {phosphorylated at Ser403} [nucleus] => (degraded) (Degradation depends upon ubiquitination. E3: F-box protein p45Skp2; PMID 16213134)
19. pRB*/E2F1/DP1 (pRB {phosphorylated}:DP1:E2F1) [nucleus] => pRB {phosphorylated} [nucleus] + E2F1/DP1 (DP1:E2F1) [nucleus] (dissociation; PMID 8380224, 9315635, 10773440)
20. DP1 [Cytosol] + p14ARF [nucleus] => p14ARF*/DP1 (DP1:p14ARF) [nucleus] (association; Competition between ARF and E2F1 to bind DP1. ARF relocalize DP1 from the cytoplasm to the nucleolus; PMID 16135794, 12446760)

Genes: RB1, TFDP1, TOPBP1, KAT2B, CDK2, CCNA1, CCNA2, E2F1, CDKN2A, GTF2H1, GTF2H2, GTF2H2B, GTF2H2C, GTF2H2C_2, GTF2H3, GTF2H4, GTF2H5, CHEK2, CREBBP, EP300, HDAC1, ATM, ATR